Pathway figure: The nicotine biosynthetic pathway, including known and proposed enzymatic steps
Paper: Biosynthesis and Synthetic Biology of Psychoactive Natural Products. Cooper S. Jamieson, et al. Chem Soc Rev. ;50(12):6950-7008. PMC8217322, F34
Possible Mus musculus genes, matched automatically to the figure's text: oh, H20, Mpo

Caption: (A) N-methylpyrrolinium formation via the polyamine pathway. (B) Proposed reduction of nicotinic acid via A622. (C) Proposed oxidation of condensation products via BBL towards nicotine, nornicotine.
